Organism: Homo sapiens
Source: TCDB, family

Members (2):
- ERLIN1, ERLIN2

Category: Erlin1/2 Complex (Erlin)